Reaction: H(+) [side 1] + 3,6-anhydro-L-galactofuranose [side 1] + ADP [side 1] + phosphate [side 1] = 3,6-anhydro-L-galactofuranose [side 2] + ATP [side 1] + H2O [side 1]
Mass and charge balanced. Transport between compartments.

The same reaction in each source database:
- ModelSEED: H2O [inside] + ATP [inside] + 3,6-anhydrogalactofuranose [outside] = ADP [inside] + Phosphate [inside] + H+ [inside] + 3,6-anhydrogalactofuranose [inside]

Names: monosaccharide-transporting ATPase; 3.6.3.17-RXN.ce.metaexp.CPD-8938_CPD-8938; ATP phosphohydrolase (monosaccharide-importing)
EC numbers: 3.6.3.17 (Transferred entry: 7.5.2.8)
Source identifiers: ModelSEED rxn18424
MetaNetX MNXR174746
